Ketoconazole
Rattus, Comparative Toxicogenomics Database, MeSH D007654

Interactions in context:
- Ketoconazole inhibits the reaction [Dexamethasone results in increased activity of TAT protein] (PMID 15755314)
